Reaction: Pyruvate + CTP <-> Phosphoenolpyruvate + CDP (SABIO-RK)

Brassica napus: pyruvate kinase (EC 2.7.1.40). Source: Purification and characterization of cytosolic pyruvate kinase from Brassica napus (rapeseed) suspension cell cultures: implications for the integration of glycolysis with nitrogen assimilation (PMID 10880971).
  Phosphoenolpyruvate + CDP => Pyruvate + CTP; tissue cell suspension culture; cofactor Mg2+, K+; pH 6.8, 24 °C; Vmax/Km(CDP) 0.2 l g^-1 s^-1, concentration(Phosphoenolpyruvate) 0.002 M, Km(CDP) 0.0041 M, concentration(K+) 0.05 M, Vmax 0.00082 mol s^-1 g^-1, concentration(Mg2+) 0.01 M
Chlamydia trachomatis: pyruvate kinase (EC 2.7.1.40), pyk (B0B7Q0). Source: Pyruvate kinase from Chlamydia trachomatis is activated by fructose-2,6-bisphosphate (PMID 11994161).
  Phosphoenolpyruvate + CDP => CTP + Pyruvate; rate law Michaelis-Menten; recombinant; pH 7.3, 25 °C; Vmax 0.0001733 ± 6.667e-06 mol s^-1 g^-1, Km(CDP) 0.0063 ± 0.0002 M, concentration(Phosphoenolpyruvate) 0.01 M
Escherichia coli: pyruvate kinase (EC 2.7.1.40), pykF (P0AD61). Source: The control of pyruvate kinases of Escherichia coli. I. Physicochemical and regulatory properties of the enzyme activated by fructose 1,6-diphosphate (PMID 4588693).
  Phosphoenolpyruvate + CDP => CTP + Pyruvate; activated by Fructose 1,6-bisphosphate; cofactor Mg2+; rate law Michaelis-Menten; pH 7; concentration(Fructose 1,6-bisphosphate) 0.001 M, concentration(Mg2+) 0.01 M, Km(CDP) 0.0067 M, concentration(Phosphoenolpyruvate) 0.001 M, Vmax 0.0007833 mol s^-1 g^-1
Homo sapiens: pyruvate kinase (EC 2.7.1.40).
  Phosphoenolpyruvate + CDP => CTP + Pyruvate; pH 7.5, 37 °C; Vmax 0.0003383 ± 2.167e-05 mol s^-1 g^-1, concentration(Phosphoenolpyruvate) 0.005 M, Km(CDP) 0.00436 ± 0.00045 M, Vmax/Km(CDP) 0.07667 l g^-1 s^-1
Spinacia oleracea: pyruvate kinase (EC 2.7.1.40).
  CDP + Phosphoenolpyruvate => CTP + Pyruvate; pH 7.1, 25 °C; concentration(K+) 0.05 M, Km(CDP) 0.009 ± 0.0017 M, concentration(Mg2+) 0.015 M
  CDP + Phosphoenolpyruvate => CTP + Pyruvate; pH 7.1, 25 °C; concentration(Mg2+) 0.015 M, Km(CDP) 0.0068 ± 0.0012 M, concentration(K+) 0.05 M
Synechococcus elongatus: pyruvate kinase (EC 2.7.1.40).
  Phosphoenolpyruvate + CDP => Pyruvate + CTP; rate law Hill Cooperativity; pH 7, 24 °C; concentration(Phosphoenolpyruvate) 0.0025 M, Km(CDP) 0.00069 M, Vmax 0.003917 katal g^-1, concentration(CDP) 0 to 0.001 M, Vmax/Km(CDP) 5.683 katal M^-1 g^-1